putrescine biosynthesis III

Organism: Homo sapiens
Source: HumanCyc (Pathway Commons 12) PWY-46

Steps:

(1) L-ornithine + H+ → CO2 + putrescine
Inputs: L-ornithine + H+
Outputs: putrescine + CO2
Takes place in: cytosol
Catalyst: ODC (HS16994-MONOMER) | ODC with cofactor pyridoxal-P | ODC (ODC1) | ADC (AZIN2) (EC 4.1.1.17)
Where:
  ODC = complex of 2 ODC (ODC1)
References, PMID: 10623504

Genes (3): AZIN2, HS16994-MONOMER, ODC1